An enzyme

[Reaction]
* adenosine + H2O = D-ribose + adenine

[Reactions in KEGG]
* Adenosine + H2O <=> Adenine + D-Ribose (R01245)

[Substrates]
* adenosine; H2O

[Products]
* D-ribose; adenine

[Pathways]
* Purine metabolism (map00230)
* Metabolic pathways (map01100)

Name of this enzyme: adenosine nucleosidase
EC 3.2.2.7
Class: Hydrolases > Glycosylases > Hydrolysing N-glycosyl compounds
Systematic name: adenosine ribohydrolase
Also called: adenosinase; N-ribosyladenine ribohydrolase; adenosine hydrolase; ANase

[Comment]
* Also acts on adenosine N-oxide.

[History]
* EC 3.2.2.7 created 1972

[References]
* MAZELIS M and CREVELING RK. AN ADENOSINE HYDROLASE FROM BRUSSELS SPROUTS. J Biol Chem 238:3358-61 (1963) PMID:14085386
